MNXR165597: pyrimidine-5'-nucleotide nucleosidase

Reaction: alpha-D-ribofuranose 5-phosphate (MNXM1363910) + a pyrimidine nucleobase (MNXM79941) = 2 H(+) (MNXM1) + a pyrimidine ribonucleoside 5'-phosphate (MNXM742170) + H2O (WATER)
Mass and charge balanced.
Compounds:
- alpha-D-ribofuranose 5-phosphate (MNXM1363910; chebi:18189), C5H11O8P, charge 0, SMILES O=P(O)(O)OC[C@H]1O[C@H](O)[C@H](O)[C@@H]1O
- a pyrimidine nucleobase (MNXM79941; chebi:26432), C4HN2*4, charge 0, SMILES [*]C1=NC(=[*])NC([*])=C1[*]
- H(+) (MNXM1; mnx:PROTON), H, charge 1, SMILES [H+]
- a pyrimidine ribonucleoside 5'-phosphate (MNXM742170; chebi:138238), C9H8N2O7P*4, charge -2, SMILES [*]C1=NC(=[*])N([C@@H]2O[C@H](COP(=O)([O-])[O-])[C@@H](O)[C@H]2O)C([*])=C1[*]
- H2O (WATER; mnx:WATER), H2O, charge 0, SMILES [H]O[H]
EC numbers: 3.2.2.10 (pyrimidine-5'-nucleotide nucleosidase)

The same reaction in each source database:
- Rhea 13425: a pyrimidine ribonucleoside 5'-phosphate + H2O = a pyrimidine nucleobase + D-ribose 5-phosphate
